UQCC2 (Homo sapiens): relations recorded in Comparative Toxicogenomics Database
Pathway Commons computed the links between genes from records about chemicals. Many just mean that two genes share a chemical or a treatment in the cited papers.

UQCC2 has its expression controlled by NOG [PMID 27188386].
UQCC2 has its state changed by AQP7 [PMID 11972053, 32406909]; AQP9 [PMID 11972053, 19341753, 32406909]; AS3MT [PMID 28537708, 32406909]; CTSL [PMID 23968587, 32406909]; GSTO1 [PMID 16930657, 32406909]; PNP [PMID 12928150, 19248796, 32406909]; SLCO1B1 [PMID 16479312, 32406909].
UQCC2 is affected by (-)-epigallocatechin 3-gallate [PMID 22079256]; 17beta-hydroxy-17-methylestra-4,9,11-trien-3-one [PMID 17010196]; 5-aza-2'-deoxycytidine [PMID 23300844]; acrylamide [PMID 32763439]; arsenite(3-) [PMID 32406909]; atrazine [PMID 22378314]; benzo[a]pyrene [PMID 27901495]; cadmium atom [PMID 35301059]; cisplatin [PMID 23300844]; cobalt dichloride [PMID 19320972]; copper(II) sulfate [PMID 19549813]; coumestrol [PMID 19167446]; cyclosporin A [PMID 25562108]; dorsomorphin [PMID 27188386]; doxorubicin [PMID 29803840]; formaldehyde [PMID 23649840]; hydralazine [PMID 17183730]; methylmercury chloride [PMID 28001369]; okadaic acid [PMID 23561263]; panobinostat [PMID 26272509, 27188386]; perfluorooctanoic acid [PMID 26879310]; potassium chromate [PMID 22079256]; rotenone [PMID 29955902]; temozolomide [PMID 31758290]; tris(2-butoxyethyl) phosphate [PMID 29024780].
UQCC2 is affected by urethane [PMID 28818685]; valproic acid [PMID 17183730, 23179753, 26272509, 27188386].
UQCC2 is in a complex with G3BP1.